oncrasin-1
Homo sapiens, Comparative Toxicogenomics Database, MeSH C532252

Interactions in context:
- KRAS protein mutant form results in increased susceptibility to oncrasin-1 (PMID 21443218)

Effects on cell and tissue processes:
- oncrasin-1 analog results in decreased cell population proliferation, in Lung, Cell Line, Tumor (PMID 21443218)
- oncrasin-1 analog results in decreased cell population proliferation, in Ovary, Epithelial Cells, Cell Line, Tumor (PMID 21443218)
- oncrasin-1 results in decreased cell population proliferation, in Lung, Cell Line, Tumor (PMID 21443218)
- oncrasin-1 results in decreased cell population proliferation, in Ovary, Epithelial Cells, Cell Line, Tumor (PMID 21443218)
